FAM86DP (Homo sapiens): relations recorded in Comparative Toxicogenomics Database
This database curates links between chemicals and genes. Its gene-to-gene pairs are inferred by rule, often only because both genes are linked to the same chemical, so the cited papers may not show a direct effect.

FAM86DP has its state changed by AQP7 [PMID 11972053, 32406909]; AQP9 [PMID 11972053, 19341753, 32406909]; AS3MT [PMID 28537708, 32406909]; CTSL [PMID 23968587, 32406909]; GSTO1 [PMID 16930657, 32406909]; PNP [PMID 12928150, 19248796, 32406909]; SLCO1B1 [PMID 16479312, 32406909].
FAM86DP is affected by 17beta-estradiol [PMID 31614463]; N,N-diethyl-m-toluamide [PMID 28991164]; acrylamide [PMID 32763439]; aristolochic acid A [PMID 33212167]; arsenite(3-) [PMID 32406909]; benzo[a]pyrene [PMID 30157460]; butanal [PMID 26079696]; dicrotophos [PMID 28302478]; fipronil [PMID 28991164]; paracetamol [PMID 22230336, 29067470]; temozolomide [PMID 31758290]; tris(2-butoxyethyl) phosphate [PMID 29024780].
FAM86DP is in a complex with G3BP1.